1-deoxy-D-xylulose 5-phosphate biosynthesis in Klebsiella pneumoniae subsp. pneumoniae (strain ATCC 700721 / MGH 78578)

Class: Metabolic intermediate biosynthesis

Sub-pathway: 1-deoxy-D-xylulose 5-phosphate from D-glyceraldehyde 3-phosphate and pyruvate
Step 1 of 1: 1-deoxy-D-xylulose-5-phosphate synthase, gene dxs (KPN78578_03630), UniProt A6T5F3, EC 2.2.1.7
  D-glyceraldehyde 3-phosphate + pyruvate + H(+) = 1-deoxy-D-xylulose 5-phosphate + CO2 [RHEA:12605]
  Cofactors: Mg(2+), thiamine diphosphate
  Function: Catalyzes the acyloin condensation reaction between C atoms 2 and 3 of pyruvate and glyceraldehyde 3-phosphate to yield 1-deoxy-D-xylulose-5-phosphate (DXP).
  Evidence for the pathway: by sequence model
